Drug: Pegcetacoplan (JAN/USAN/INN)
KEGG drug D11613
Also called: Empaveli (TN)

Properties
- Formula: C170H248N50O47S4. (C2H4O)n

Efficacy
- Complement inhibitor

Diseases
- Paroxysmal nocturnal hemoglobinuria

Targets
- C3 (C3b)

Pathways of the targets
- Complement and coagulation cascades (hsa04610)

Classification
- Anatomical Therapeutic Chemical (ATC) classification > L ANTINEOPLASTIC AND IMMUNOMODULATING AGENTS > L04 IMMUNOSUPPRESSANTS > L04A IMMUNOSUPPRESSANTS > L04AJ Complement inhibitors > L04AJ03 Pegcetacoplan
- Anatomical Therapeutic Chemical (ATC) classification > S SENSORY ORGANS > S01 OPHTHALMOLOGICALS > S01X OTHER OPHTHALMOLOGICALS > S01XA Other ophthalmologicals > S01XA31 Pegcetacoplan
- USP drug classification > Immunological Agents > Immunological Agents, Other > Complement Inhibitors > Pegcetacoplan
- Therapeutic category of drugs in Japan > 3  Agents affecting metabolism > 39  Other agents affecting metabolism > 399  Miscellaneous > 3999  Others
- Target-based classification of drugs > Peptidases and inhibitors > Peptidase inhibitors > alpha2M family > C3 (C3b)
- New drug approvals in the USA [br08319.html] > New molecular entities and new therapeutic biological products
- New drug approvals in Europe [br08329.html] > European public assessment reports (EPAR) authorised medicine
- New drug approvals in Japan [br08318.html] > Drugs with new active ingredients
- New drug approvals in the USA, Europe and Japan [br08328.html] > Approval dates by FDA, EMA and PMDA

Comment
- Treatment of paroxysmal nocturnal hemoglobinuria (PNH), complement-mediated nephropathies, and age-related macular degeneration (AMD)
- Therapeutic category: 3999
- ATC code: L04AJ03 S01XA31
- Product: D11613<JP/US>

Cross-references
- CAS: 2019171-69-6
- PubChem: 405226480
